Organism: Homo sapiens

Steps in order:

1. PP2A binds CTLA4 dimer
Newly synthesized CTLA4 expressed on the transmembrane associates with PP2A, and under these conditions the inhibitory function of CTLA4 is inactive. CTLA4 homodimer has a PP2A trimer bound to each tail. The A subunit of PP2A binds the lysine-rich motif located at lysine residues 152, 155, and 156 of the juxtamembrane region of the CTLA-4 tail, and the C subunit binds the Y165 residue (Wendy A Teft et al. 2009).
Inputs: CTLA4 dimer [plasma membrane] + PP2A [cytosol]
Outputs: CTLA4 dimer:PP2A [plasma membrane]
Where:
  CTLA4 dimer = complex of 2 CTLA4
  PP2A = complex of PP2A regulatory subunit B56, PP2A-catalytic subunit C, PP2A-subunit A
  PP2A regulatory subunit B56 = any of PPP2R5A, PPP2R5B, PPP2R5D, PPP2R5C, PPP2R5E
  PP2A-catalytic subunit C = any of PPP2CA, PPP2CB
  PP2A-subunit A = any of PPP2R1A, PPP2R1B
  CTLA4 dimer:PP2A = complex of CTLA4 dimer, PP2A
PMID: 12876557, 19405949, 16551244
Followed by: step 2

2. CTLA-4 binds B7-1/B7-2
CTLA4 binds to B7-1 (CD80) and B7-2 (CD86) with a significantly higher affinity than CD28, allowing it to outcompete CD28 for these ligands and inhibit T cell activation (van der Merwe et al. 1997). This interaction is strengthened by the dimerization of CTLA4, which increases the avidity for B7 molecules (Schwartz et al. 2001). Beyond simply blocking co-stimulation, CTLA4 engagement actively promotes regulatory T cell induction and suppresses effector T cell responses. Additionally, CTLA4's localization to the immunological synapse, regulated by intracellular trafficking, ensures its rapid accumulation upon T cell activation, enhancing its inhibitory effect on immune responses (Egen et al. 2002).
Inputs: CTLA4 dimer:PP2A + B7-1 homodimer/ B7-2
Outputs: PP2A:CTLA4:B7-1/B7-2
Compartment: plasma membrane
Where:
  B7-1 homodimer/ B7-2 = any of CD80 dimer, CD86
  CD80 dimer = complex of 2 CD80
  PP2A:CTLA4:B7-1/B7-2 = complex of CTLA4 dimer:PP2A, B7-1 homodimer/ B7-2
PMID: 12087419, 15142525, 9053440, 10799894, 11976720
Followed by: step 3

3. Phosphorylation of CTLA-4
Upon TCR engagement, CTLA4 undergoes tyrosine phosphorylation mediated by Src family kinases, including Fyn, Lyn, and Lck. These kinases phosphorylate key tyrosine residues, specifically Y201 and Y218, enabling interaction with Fyn through its SH2 domain (Marengere et al. 1996). Additionally, phosphorylation of Y165 on CTLA4 triggers the activation of protein phosphatase 2A (PP2A), which subsequently dissociates from CTLA4. This dissociation of PP2A is associated with the inhibition of T cell activation, highlighting the regulatory role of CTLA4 in modulating T cell responses (Baroja et al. 2002).
Inputs: PP2A:CTLA4:B7-1/B7-2 [plasma membrane] + Src family tyrosine kinases (SFKs) [cytosol] + 4 ATP [cytosol]
Outputs: 4 ADP [cytosol] + p-Y201,Y218-CTLA-4 dimer:SFKs [plasma membrane] + PP2A [cytosol]
Enzyme or catalyst: Src family tyrosine kinases (SFKs) [cytosol], protein tyrosine kinase activity (EC 2.7.10.2)
Where:
  Src family tyrosine kinases (SFKs) = any of Fyn, LYN, YES1, SRC-1, LCK
  p-Y201,Y218-CTLA-4 dimer:SFKs = complex of p-Y201,Y218-CTLA4 dimer:B7-1/B7-2, Src family tyrosine kinases (SFKs)
  p-Y201,Y218-CTLA4 dimer:B7-1/B7-2 = complex of p-Y201,Y218-CTLA-4 dimer, B7-1 homodimer/ B7-2
  p-Y201,Y218-CTLA-4 dimer = complex of 2 p-Y201,Y218-CTLA4
  p-Y201,Y218-CTLA4: with O4'-phospho-L-tyrosine at 201, O4'-phospho-L-tyrosine at 218
PMID: 11994459, 9712716, 8638161
Followed by: step 5, step 4

4. Dephosphorylation of AKT by PP2A
Upon engagement of CTLA4 by B7 molecules, PP2A dissociates from CTLA4 in a phosphorylation-dependent manner. Once released, PP2A acts downstream of early TCR and CD28 signaling by inhibiting the PKB/Akt pathway, leading to the suppression of T cell activation and proliferation. This mechanism highlights PP2A's role in modulating key signaling pathways to maintain immune homeostasis (Parry et al. 2005).
Inputs: Active AKT + H2O
Outputs: AKT + Pi
Compartment: cytosol
Enzyme or catalyst: PP2A, phosphatidate phosphatase activity (EC 3.1.3.4)
Where:
  Active AKT = any of p-T308,S473-AKT1, p-T309,S474-AKT2, p-T305,S472-AKT3
  p-T308,S473-AKT1: with O-phospho-L-threonine at 308, O-phospho-L-serine at 473
  p-T309,S474-AKT2: with O-phospho-L-threonine at 309, O-phospho-L-serine at 474
  p-T305,S472-AKT3: with O-phospho-L-threonine at 305, O-phospho-L-serine at 472
  AKT = any of AKT1, AKT3, AKT2
PMID: 16227604, 19405949, 16551244

5. SHP2 phosphatase binds CTLA-4
CTLA4 associates with the SH2 domain-containing tyrosine phosphatase SHP-2, and this interaction is mediated through the phosphorylation of the YVKM motif on CTLA4. Upon phosphorylation of this motif, SHP-2 is recruited to CTLA4, where it plays a crucial role in negatively regulating T cell activation by directly dephosphorylating key signaling molecules, such as the CD3zeta chain and ZAP-70, in the T cell receptor (TCR) signaling cascade. However, the nature of the SHP-2 and CTLA4 interaction remains unclear and controversial, with several studies reporting that CTLA4 may not directly bind to SHP-2. Instead, the association between the phosphatase and CTLA4 could be an indirect event, possibly mediated by intermediaries like PI3-kinase, which might link SHP-2 to CTLA4 (Schneider and Rudd 2000).
Inputs: p-Y201,Y218-CTLA-4 dimer:SFKs [plasma membrane] + PTPN11 [cytosol]
Outputs: pCTLA-4:Src kinases:SHP2 [plasma membrane]
Where:
  pCTLA-4:Src kinases:SHP2 = complex of p-Y201,Y218-CTLA-4 dimer:SFKs, PTPN11
PMID: 10694513, 9712716

Participating genes (21): AKT1, AKT2, AKT3, CD80, CD86, CTLA4, FYN, LCK, LYN, PPP2CA, PPP2CB, PPP2R1A, PPP2R1B, PPP2R5A, PPP2R5B, PPP2R5C, PPP2R5D, PPP2R5E, PTPN11, SRC, YES1

These steps make up the pathway: Co-inhibition by CTLA4
Reactome R-HSA-389513

Part of: Costimulation by the CD28 family

Cytotoxic T lymphocyte antigen-4 (CTLA-4) is an immune checkpoint molecule predominantly expressed on the surface of activated T cells and regulatory T (Treg) cells. It plays a critical role in inhibiting T-cell activation and maintaining immune homeostasis (Alegre et al. 2001). After acctivation of T lymphocytes through their antigen receptor (TCR) induces the upregulation of CTLA-4 expression. CTLA-4 engagement alongside TCR activation inhibits T cell responses through two primary mechanisms: competing with CD28 for B7 binding to reduce costimulation, and delivering a negative signal directly into the T cells. It has been reported that phosphotyrosine-dependent recruitment of the SHP-2 phosphatase to CTLA-4 inhibits T cell activation and expansion by dephosphorylation of CD3/TCR chains.
CTLA-4 inhibits T cell activation through several mechanisms, including the reduction of IL-2 production and expression, as well as by arresting T cells in the G1 phase of the cell cycle (Greenwald et al. 2002). This checkpoint molecule not only impacts the T cells that express it but also exerts a dominant regulatory influence on the proliferation of other T cells. This ability to limit the proliferation of surrounding T cells is crucial in preventing autoreactivity and maintaining immune tolerance, ensuring that the immune system does not inadvertently target the body's own tissues.
Due to its ability to modulate immune responses, CTLA-4 has emerged as a significant therapeutic target for managing conditions such as cancer, autoimmune diseases, and transplant rejection (Tivol et al. 1995, Chambers et al. 1997, Rudd and Schneider 2003).
PMID: 12876557, 11905831, 16598076, 11807776, 24705298, 10374692, 11244047, 16551244